A compound

[Properties]
Formula: C17H14F3N3O2S
Exact mass: 381.0759
Mol weight: 381.37

This compound is Celecoxib.
KEGG compound C07589

[Comment]
Same as: D00567

[Cross-references]
CAS: 169590-42-5
PubChem: 9791
ChEBI: 41423
PDB-CCD: CEL[PDBj]
J-GLOBAL: J833.239H
